CGI121 (SGD:S000004500)
Organism: Saccharomyces cerevisiae S288C
Type: Gene Ontology causal activity model

Annotated activities:
- CGI121 acts in telomere maintenance [PMID 16564010]
- CGI121 acts in positive regulation of transcription by RNA polymerase II [PMID 16874308]
- CGI121 acts in DNA recombination [PMID 23390378]
- CGI121 acts in telomere maintenance via recombination [PMID 23390378]
Other statements:
- CGI121 (part of EKC/KEOPS complex) [PMID 16564010]